Text mining of the figure suggests these Mus musculus genes: Loca1, Cad, pad, Ngf

Caption: Scheme of involvement of Th17/IL‐23 axis in psoriasis and cardiometabolic diseases. CAD, coronary artery disease; CV, cardiovascular; CVR, cardiovascular risk; NAFLD, non‐alcoholic fatty liver disease; NGF, nerve growth factor; PAD, peripheral artery disease; PAI‐1, plasminogen activator inhibitor‐1; TIA, transient ischaemic attack; VEGF, vascular endothelial growth factor. Yellow: CV diseases. Green: Metabolic diseases.
Paper: The role of the interleukin‐23/Th17 pathway in cardiometabolic comorbidity associated with psoriasis. A. Egeberg, et al. J Eur Acad Dermatol Venereol. 2020 Aug;34(8):1695-1706. PMC7496750, F3
Pathway figure: Scheme of involvement of Th17/IL‐23 axis in psoriasis and cardiometabolic diseases
